MNXR197527: sulfite,hydrogen sulfide:ferricytochrome-c3 oxidoreductase (thiosulfate-forming)

Reaction: thiosulfate (MNXM1094289) + 2 ferrocytochrome c3 (MNXM8608) = 2 ferricytochrome c3 (MNXM11554) + hydrogen sulfide (MNXM1366460) + sulfite (MNXM726339)
Not balanced or not checked.
Compounds:
- thiosulfate (MNXM1094289; chebi:33542), HO3S2, charge -1, SMILES [H]SS(=O)(=O)[O-]
- ferrocytochrome c3 (MNXM8608; chebi:17714)
- ferricytochrome c3 (MNXM11554; chebi:15691)
- hydrogen sulfide (MNXM1366460; chebi:29919), HS, charge -1, SMILES [H][S-]
- sulfite (MNXM726339; chebi:17359), O3S, charge -2, SMILES O=S([O-])[O-]
EC numbers: 1.8.2.5 (thiosulfate reductase (cytochrome))

The same reaction in each source database:
- KEGG R11606 (sulfite,hydrogen sulfide:ferricytochrome-c3 oxidoreductase (thiosulfate-forming)): Sulfite + Hydrogen sulfide + 2 Ferricytochrome c3 <=> Thiosulfate + 2 Ferrocytochrome c3
- ModelSEED rxn43243: Sulfite + H2S + 2 Cytochromes-c3-Oxidized = H+ + H2S2O3 + 2 Cytochromes-c3-Reduced
